CUL1: pathway-derived functional interactions
Reactome functional interaction network. Organism: Homo sapiens.

CUL1 acts on [activation, same complex, shared input] APC, CTNNB1.
CUL1 acts on [catalysis, same complex, shared input] CCNE1, CCNE2, NFKB1, NFKBIA, RELA, UBE2A.
CUL1 acts on [catalysis, shared input] UBA3, UBE2D1, UBE2D2.
CUL1 acts on [catalysis] GLI1, GLI2, GLI3, IREB2, NOTCH4, ORC1, SUFU.
CUL1 acts on and is acted on by [catalysis, same complex, shared input] BTRC, CCDC22, CCNF, COMMD1, DCUN1D3, FBXL12, FBXL13, FBXL14, FBXL15, FBXL16, FBXL18, FBXL19, FBXL20, FBXL21P, FBXL22, FBXL3, FBXL4, FBXL5, FBXL7, FBXL8, FBXO10, FBXO11, FBXO15, FBXO17, FBXO2, FBXO21, FBXO22, FBXO27, FBXO30, FBXO31, FBXO32, FBXO4, FBXO40, FBXO41, FBXO44, FBXO6, FBXO7, FBXO9, FBXW10, FBXW11, FBXW12, FBXW2, FBXW4, FBXW5, FBXW7, FBXW8, FBXW9, LMO7, RBX1, RPS27A, SKP1, SKP2, UBA52, UBB, UBC.
CUL1 acts on and is acted on by [catalysis, shared input] DTX3L, HECTD2, HERC5, HERC6, HUWE1, LONRF1, MIB2, MYLIP, NEDD4L, RBBP6, RBCK1, RLIM, RNF114, RNF115, RNF144B, RNF19A, RNF19B, RNF213, RNF217, SIAH1, SIAH2, SMURF2, SPSB1, TRIM21, TRIM36, TRIM69, TRIP12, UBR2, UNKL, WSB1, ZNRF1, ZNRF2.
CUL1 is acted on by [catalysis, inhibition, same complex, shared input] DCUN1D1, NEDD8, UBE2M.
CUL1 is acted on by [catalysis] ADRM1, COPS2, COPS3, COPS4, COPS5, COPS6, COPS7A, COPS7B, COPS8, GPS1, MAPK1, PSMA1, PSMA2, PSMA3, PSMA4, PSMA5, PSMA6, PSMA7, PSMB1, PSMB2, PSMB3, PSMB4, PSMB5, PSMB6, PSMB7, PSMC1, PSMC2, PSMC3, PSMC4, PSMC5, PSMC6, PSMD1, PSMD11, PSMD12, PSMD13, PSMD14, PSMD2, PSMD3, PSMD6, PSMD7, PSMD8, SEM1.
CUL1 is functionally linked, without direction, to [same complex, same reaction, shared input] CSH1, GH1, GH2, JAK2, PRL, PRLR.
CUL1 is functionally linked, without direction, to [same complex, shared input] AMER1, AURKA, AXIN1, BACH1, BORA, CAND1, CDC20, CDK2, CDKN1A, CDKN1B, CHUK, CKS1B, CRY1, CRY2, CSNK1A1, FBXL17, FBXO5, FZR1, GSK3B, MAP3K14, MAP3K8, NFKB2, NFKBIB, NFKBIE, NOTCH1, NPM1, PER1, PER2, RBL2, REL, RELB, RUNX2, TCF7L2, TNIP2, TRRAP.
CUL1 is functionally linked, without direction, to [same complex] PRKN, ZC3HC1.